Signaling by FLT3 fusion proteins (SBML model, repository LucaSforza/sbml2sim)

Organism: Homo sapiens
Publication: PMID 28028030, PMID 31066629, PMID 17268528, PMID 16761019, PMID 21705501, PMID 24854988, PMID 29025582, PMID 27795560, PMID 17764812, PMID 28751768, PMID 30559310
Annotated as: Reactome R-HSA-9703465

In addition to internal tandem duplications and activating point mutations, FLT3 is also subject at low frequency to translocations that generate fusion proteins. These fusion proteins occur in some chronic myeloid leukemias as well as myeloid neoplasms with eosinophilia, and generate constitutively active proteins by virtue of fusing a N-terminal partner encoding a dimerization domain with the intracellular region of FLT3 (reviewed in Reiter and Gotlib, 2017; Kazi and Roonstrand, 2019). To date, 6 fusion partner genes of FLT3 have been identified: ETV6, TRIP11, MYO18A, SPTBN1, GOLGB1 and ZMYM2 (Balwin et al, 2007; Vu et al, 2006; Walz et al, 2011; Falchi et al, 2014; Chung et al, 2017; Troadec et al, 2017; Grand et al, 2007; Jawhar et al, 2017; Zhang et al, 2018).

Compartments: cytosol GO:0005829; nucleoplasm GO:0005654; plasma membrane GO:0005886

Species
- STAT5 [cytosol] [cytosol]: symbol species_1295523; Reactome R-HSA-1295523; UniProt P51692 STAT5B; UniProt P42229 STAT5A; Reactome R-MMU-1295523; Reactome R-RNO-1295523; Reactome R-CFA-1295523; Reactome R-BTA-1295523; Reactome R-SSC-1295523. Derived from a Reactome CandidateSet. A list of entities, one or more of which might perform the given function
- FLT3 fusion proteins [cytosol] [cytosol]: symbol species_9703345; Reactome R-HSA-9703345; UniProt Q01082 SPTBN1; UniProt Q92614 MYO18A; UniProt P41212 ETV6; UniProt Q14789 GOLGB1; UniProt Q15643 TRIP11; UniProt Q9UBW7 ZMYM2. Derived from a Reactome CandidateSet. A list of entities, one or more of which might perform the given function
- p-STAT5 [nucleoplasm] [nucleoplasm]: symbol species_1469978; Reactome R-HSA-1469978; UniProt P51692 STAT5B; UniProt P42229 STAT5A. Derived from a Reactome DefinedSet. This is a list of alternative entities, any of which can perform the given function
- PIK3R1 [cytosol] [cytosol]: symbol species_74789; UniProt P27986 PIK3R1; Reactome R-HSA-74789; Reactome R-MMU-74789; Reactome R-RNO-74789; Reactome R-CFA-74789; Reactome R-BTA-74789; Reactome R-SSC-74789; Reactome R-DRE-74789. Derived from a Reactome EntityWithAccessionedSequence. This is a protein
- GRB2-1 [cytosol] [cytosol]: symbol species_74686; UniProt P62993 GRB2; Reactome R-HSA-74686; Reactome R-MMU-74686; Reactome R-RNO-74686; Reactome R-CFA-74686; Reactome R-BTA-74686; Reactome R-SSC-74686; Reactome R-DRE-74686. Derived from a Reactome EntityWithAccessionedSequence. This is a protein
- NOX4 [plasma membrane] [plasma membrane]: symbol species_5212694; UniProt Q9NPH5 NOX4; Reactome R-HSA-5212694. Derived from a Reactome EntityWithAccessionedSequence. This is a protein
- p-Y FLT3 fusion dimers [cytosol] [cytosol]: symbol species_9703372; Reactome R-HSA-9703372; UniProt Q01082 SPTBN1; UniProt Q92614 MYO18A; UniProt P41212 ETV6; UniProt Q14789 GOLGB1; UniProt Q15643 TRIP11; UniProt Q9UBW7 ZMYM2. Derived from a Reactome CandidateSet. A list of entities, one or more of which might perform the given function
- CDKN1A gene [nucleoplasm] [nucleoplasm]: symbol species_3786256; Reactome R-HSA-3786256; Reactome R-MMU-3786256; Reactome R-RNO-3786256; Reactome R-CFA-3786256; Reactome R-BTA-3786256; Reactome R-SSC-3786256; Reactome R-XTR-3786256. Derived from a Reactome EntityWithAccessionedSequence. This is a protein
- p-Y FLT3 fusions:GRB2:p-Y GAB2:PI3K [cytosol] [cytosol]: symbol species_9703369; Reactome R-HSA-9703369; UniProt Q01082 SPTBN1; UniProt P42336 PIK3CA; UniProt Q9UQC2 GAB2; UniProt Q92614 MYO18A; UniProt P41212 ETV6; UniProt P27986 PIK3R1; UniProt P62993 GRB2. Derived from a Reactome Complex. Here is Reactomes nested structure for this complex: (2xQ01082, P42336, Q9UQC2, 2xQ92614, 10xP41212, P27986, P62993, 2xQ14789, 2xQ15643, 4xQ9UBW7). Reactome uses a nested structure for complexes, which cannot be fully represented in SBML Level 3 Version 1 core
- p21 RAS:GDP [plasma membrane] [plasma membrane]: symbol species_109796; Reactome R-HSA-109796; UniProt P01111 NRAS; UniProt P01116 KRAS; CHEBI:58189; UniProt P01112 HRAS; Reactome R-MMU-109796; Reactome R-RNO-109796; Reactome R-CFA-109796. Derived from a Reactome Complex. Here is Reactomes nested structure for this complex: (P01111, P01116, 58189, P01112, P01116). Reactome uses a nested structure for complexes, which cannot be fully represented in SBML Level 3 Version 1 core
- GDP [cytosol] [cytosol]: symbol species_29420; CHEBI:58189; Reactome R-ALL-29420. Derived from a Reactome SimpleEntity. This is a small compound
- ADP [cytosol] [cytosol]: symbol species_29370; CHEBI:456216; Reactome R-ALL-29370. Derived from a Reactome SimpleEntity. This is a small compound
- NOX4 gene:p-STAT5 [nucleoplasm] [nucleoplasm]: symbol species_9698753; Reactome R-HSA-9698753; UniProt P51692 STAT5B; UniProt P42229 STAT5A. Derived from a Reactome Complex. Here is Reactomes nested structure for this complex: (P51692, ENSG00000086991, P42229). Reactome uses a nested structure for complexes, which cannot be fully represented in SBML Level 3 Version 1 core
- p21 RAS:GTP [plasma membrane] [plasma membrane]: symbol species_109783; Reactome R-HSA-109783; CHEBI:37565; UniProt P01111 NRAS; UniProt P01116 KRAS; UniProt P01112 HRAS; Reactome R-MMU-109783; Reactome R-RNO-109783; Reactome R-CFA-109783. Derived from a Reactome Complex. Here is Reactomes nested structure for this complex: (37565, P01111, P01116, P01112, P01116). Reactome uses a nested structure for complexes, which cannot be fully represented in SBML Level 3 Version 1 core
- PIM1 [nucleoplasm] [nucleoplasm]: symbol species_3215094; UniProt P11309 PIM1; Reactome R-HSA-3215094. Derived from a Reactome EntityWithAccessionedSequence. This is a protein
- FLT3 fusion dimers [cytosol] [cytosol]: symbol species_9703409; Reactome R-HSA-9703409; UniProt Q01082 SPTBN1; UniProt Q92614 MYO18A; UniProt P41212 ETV6; UniProt Q14789 GOLGB1; UniProt Q15643 TRIP11; UniProt Q9UBW7 ZMYM2. Derived from a Reactome CandidateSet. A list of entities, one or more of which might perform the given function
- CDKN1A [nucleoplasm] [nucleoplasm]: symbol species_182585; UniProt P38936 CDKN1A; Reactome R-HSA-182585; Reactome R-MMU-182585; Reactome R-RNO-182585; Reactome R-CFA-182585; Reactome R-BTA-182585; Reactome R-SSC-182585; Reactome R-GGA-182585. Derived from a Reactome EntityWithAccessionedSequence. This is a protein
- p-Y FLT3 fusions:GRB2:p-Y GAB2 [cytosol] [cytosol]: symbol species_9703356; Reactome R-HSA-9703356; UniProt Q01082 SPTBN1; UniProt Q9UQC2 GAB2; UniProt Q92614 MYO18A; UniProt P41212 ETV6; UniProt P62993 GRB2; UniProt Q14789 GOLGB1; UniProt Q15643 TRIP11. Derived from a Reactome Complex. Here is Reactomes nested structure for this complex: (2xQ01082, Q9UQC2, 2xQ92614, 10xP41212, P62993, 2xQ14789, 2xQ15643, 4xQ9UBW7). Reactome uses a nested structure for complexes, which cannot be fully represented in SBML Level 3 Version 1 core
- PIM1 gene [nucleoplasm] [nucleoplasm]: symbol species_8948478; Reactome R-HSA-8948478. Derived from a Reactome EntityWithAccessionedSequence. This is a protein
- p-Y FLT fusions:GRB2:p-Y GAB2:PI3KR1 [cytosol] [cytosol]: symbol species_9703358; Reactome R-HSA-9703358; UniProt Q01082 SPTBN1; UniProt Q9UQC2 GAB2; UniProt Q92614 MYO18A; UniProt P41212 ETV6; UniProt P27986 PIK3R1; UniProt P62993 GRB2; UniProt Q14789 GOLGB1. Derived from a Reactome Complex. Here is Reactomes nested structure for this complex: (2xQ01082, Q9UQC2, 2xQ92614, 10xP41212, P27986, P62993, 2xQ14789, 2xQ15643, 4xQ9UBW7). Reactome uses a nested structure for complexes, which cannot be fully represented in SBML Level 3 Version 1 core
- NADP+ [cytosol] [cytosol]: symbol species_29366; CHEBI:58349; Reactome R-ALL-29366. Derived from a Reactome SimpleEntity. This is a small compound
- O2 [cytosol] [cytosol]: symbol species_29368; CHEBI:15379; Reactome R-ALL-29368. Derived from a Reactome SimpleEntity. This is a small compound
- SOS1 [cytosol] [cytosol]: symbol species_64847; UniProt Q07889 SOS1; Reactome R-HSA-64847; Reactome R-MMU-64847; Reactome R-RNO-64847; Reactome R-CFA-64847; Reactome R-BTA-64847; Reactome R-SSC-64847; Reactome R-DRE-64847. Derived from a Reactome EntityWithAccessionedSequence. This is a protein
- p-STAT5A, p-STAT5B [cytosol] [cytosol]: symbol species_507929; Reactome R-HSA-507929; UniProt P51692 STAT5B; UniProt P42229 STAT5A; Reactome R-MMU-507929; Reactome R-RNO-507929; Reactome R-CFA-507929; Reactome R-BTA-507929; Reactome R-SSC-507929. Derived from a Reactome DefinedSet. This is a list of alternative entities, any of which can perform the given function
- H+ [cytosol] [cytosol]: symbol species_70106; CHEBI:15378; Reactome R-ALL-70106. Derived from a Reactome SimpleEntity. This is a small compound
- p-Y FLT3 fusions:GRB2:GAB2 [cytosol] [cytosol]: symbol species_9703352; Reactome R-HSA-9703352; UniProt Q01082 SPTBN1; UniProt Q9UQC2 GAB2; UniProt Q92614 MYO18A; UniProt P41212 ETV6; UniProt P62993 GRB2; UniProt Q14789 GOLGB1; UniProt Q15643 TRIP11. Derived from a Reactome Complex. Here is Reactomes nested structure for this complex: (2xQ01082, Q9UQC2, 2xQ92614, 10xP41212, P62993, 2xQ14789, 2xQ15643, 4xQ9UBW7). Reactome uses a nested structure for complexes, which cannot be fully represented in SBML Level 3 Version 1 core
- ATP [cytosol] [cytosol]: symbol species_113592; CHEBI:30616; Reactome R-ALL-113592. Derived from a Reactome SimpleEntity. This is a small compound
- H2O2 [cytosol] [cytosol]: symbol species_29408; CHEBI:16240; Reactome R-ALL-29408. Derived from a Reactome SimpleEntity. This is a small compound
- NOX4 gene [nucleoplasm] [nucleoplasm]: symbol species_9698757; Reactome R-HSA-9698757. Derived from a Reactome EntityWithAccessionedSequence. This is a protein
- p-Y FLT3 fusions:GRB2:SOS1 [cytosol] [cytosol]: symbol species_9703349; Reactome R-HSA-9703349; UniProt Q01082 SPTBN1; UniProt Q92614 MYO18A; UniProt Q07889 SOS1; UniProt P41212 ETV6; UniProt P62993 GRB2; UniProt Q14789 GOLGB1; UniProt Q15643 TRIP11. Derived from a Reactome Complex. Here is Reactomes nested structure for this complex: (2xQ01082, 2xQ92614, Q07889, 10xP41212, P62993, 2xQ14789, 2xQ15643, 4xQ9UBW7). Reactome uses a nested structure for complexes, which cannot be fully represented in SBML Level 3 Version 1 core
- PIK3CA [cytosol] [cytosol]: symbol species_74787; UniProt P42336 PIK3CA; Reactome R-HSA-74787; Reactome R-MMU-9027214; Reactome R-RNO-74787; Reactome R-CFA-74787; Reactome R-BTA-74787; Reactome R-SSC-74787; Reactome R-DRE-74787. Derived from a Reactome EntityWithAccessionedSequence. This is a protein
- GTP [cytosol] [cytosol]: symbol species_29438; CHEBI:37565; Reactome R-ALL-29438. Derived from a Reactome SimpleEntity. This is a small compound
- p-Y FLT3 fusions:p-STAT5 [cytosol] [cytosol]: symbol species_9703359; Reactome R-HSA-9703359; UniProt Q01082 SPTBN1; UniProt Q92614 MYO18A; UniProt P41212 ETV6; UniProt P51692 STAT5B; UniProt Q14789 GOLGB1; UniProt Q15643 TRIP11; UniProt P42229 STAT5A. Derived from a Reactome Complex. Here is Reactomes nested structure for this complex: (2xQ01082, 2xQ92614, 10xP41212, P51692, 2xQ14789, 2xQ15643, P42229, 4xQ9UBW7). Reactome uses a nested structure for complexes, which cannot be fully represented in SBML Level 3 Version 1 core
- p-STAT5:CDKN1A gene [nucleoplasm] [nucleoplasm]: symbol species_9698036; Reactome R-HSA-9698036; UniProt P51692 STAT5B; UniProt P42229 STAT5A. Derived from a Reactome Complex. Here is Reactomes nested structure for this complex: (P51692, ENSG00000124762, P42229). Reactome uses a nested structure for complexes, which cannot be fully represented in SBML Level 3 Version 1 core
- GAB2 [cytosol] [cytosol]: symbol species_508239; UniProt Q9UQC2 GAB2; Reactome R-HSA-508239; Reactome R-MMU-508239; Reactome R-RNO-508239; Reactome R-CFA-508239; Reactome R-BTA-508239; Reactome R-SSC-508239; Reactome R-XTR-508239. Derived from a Reactome EntityWithAccessionedSequence. This is a protein
- p-Y FLT3 fusion dimers:GRB2 [cytosol] [cytosol]: symbol species_9703378; Reactome R-HSA-9703378; UniProt Q01082 SPTBN1; UniProt Q92614 MYO18A; UniProt P41212 ETV6; UniProt P62993 GRB2; UniProt Q14789 GOLGB1; UniProt Q15643 TRIP11; UniProt Q9UBW7 ZMYM2. Derived from a Reactome Complex. Here is Reactomes nested structure for this complex: (2xQ01082, 2xQ92614, 10xP41212, P62993, 2xQ14789, 2xQ15643, 4xQ9UBW7). Reactome uses a nested structure for complexes, which cannot be fully represented in SBML Level 3 Version 1 core
- NADPH [cytosol] [cytosol]: symbol species_29364; CHEBI:57783; Reactome R-ALL-29364. Derived from a Reactome SimpleEntity. This is a small compound

Reactions
1. FLT3 fusions:GRB2 bind SOS1: SOS1 [cytosol] [cytosol] + p-Y FLT3 fusion dimers:GRB2 [cytosol] [cytosol] => p-Y FLT3 fusions:GRB2:SOS1 [cytosol] [cytosol]
   Reactome R-HSA-9703430, DOID:162, PMID 17764812, PMID 27795560, PMID 23168613, PMID 19345670, PMID 31066629
   Activated FTL3 fusion mutants have been shown to signal through the MAP kinase pathway as assessed through increased levels of phosphorylated ERK/MAPK proteins (Grand et al, 2007; Vu et al, 2009; Troadec et al, 2017; Chonabayashi et al, 2013; reviewed in Kazi and Roonstrand, 2019). The RAS guanine nucleotide exchange factor (GEF) SOS1 is presumed to be recruited downstream of GRB2 binding to FLT3 fusion protein, but this has not been directly demonstrated.
2. FLT3 fusion dimers autophosphorylate: 8 ATP [cytosol] [cytosol] + FLT3 fusion dimers [cytosol] [cytosol] => 8 ADP [cytosol] [cytosol] + p-Y FLT3 fusion dimers [cytosol] [cytosol]
   catalyst: FLT3 fusion dimers [cytosol] [cytosol]
   Reactome R-HSA-9703437, GO:0004713, EC 2.7.10.2, DOID:162, PMID 16761019, PMID 17764812, PMID 27795560, PMID 23168613, PMID 19345670
   After ligand-independent dimerization, FLT3 fusion proteins are trans-autophosophorylated on tyrosine residues, activating downstream signaling through PI3K/AKT, MAP kinase and STAT5 pathways (Vu et al, 2006; Grand et al, 2007; Vu et al, 2009; Troadec et al, 2017; Chonabayashi et al, 2013; reviewed in Kazi and Roonstrand, 2019).
3. p-STAT5 dissociates from FLT3 fusion proteinsp-: p-Y FLT3 fusions:p-STAT5 [cytosol] [cytosol] => p-STAT5A, p-STAT5B [cytosol] [cytosol]
   Reactome R-HSA-9703432, DOID:162, PMID 17764812, PMID 19345670, PMID 23168613, PMID 31066629, PMID 26716518
   Phosphorylated STAT5 is released from the receptor to fulfill its role as a nuclear transcription factor (Grand et al, 2007; Vu et al, 2009; Chonabayshi et al, 2013; reviewed in Murphy and Rani, 2015; Kazi and Roonstrand, 2019).
4. FLT3 ITD- and STAT5-dependent CDKN1A gene expression: CDKN1A gene [nucleoplasm] [nucleoplasm] => CDKN1A [nucleoplasm] [nucleoplasm]
   stimulator: p-STAT5:CDKN1A gene [nucleoplasm] [nucleoplasm]
   Reactome R-HSA-9698043, DOID:162, PMID 15003515
   STAT5 binding to its cognate sites at positions -692 and -684 of the CDKN1a promoter leads to FLT3-dependent CDKN1A expression (Takahashi et al, 2004).
5. FLT3 fusions recruit PIK3CA through PIK3R1: p-Y FLT fusions:GRB2:p-Y GAB2:PI3KR1 [cytosol] [cytosol] + PIK3CA [cytosol] [cytosol] => p-Y FLT3 fusions:GRB2:p-Y GAB2:PI3K [cytosol] [cytosol]
   Reactome R-HSA-9703434, DOID:162, PMID 17764812, PMID 27795560, PMID 19345670, PMID 23168613, PMID 31066629, PMID 9918857
   The 110 kDa catalytic subunit of PI3K is likely recruited to FLT3 fusions through interaction with the p85 regulatory subunit, as is the case for the wild-type receptor. GAB2-mediated conformational changes in the p85 regulatory subunit stimulate interaction with p110, and promote PI3K/AKT signaling downstream of activated FLT3 (Zhang et al, 1999; Zhang et al, 2000; Vu et al, 2007; Masson et al, 2009; Grand et al, 2007; Troadec et al, 2017; Chonabayashi et al, 2013; reviewed in Kazi and Ronnstrand, 2019).
6. FLT3 ITD- and STAT5-dependent NOX4 gene expression: NOX4 gene [nucleoplasm] [nucleoplasm] => NOX4 [plasma membrane] [plasma membrane]
   stimulator: NOX4 gene:p-STAT5 [nucleoplasm] [nucleoplasm]
   Reactome R-HSA-9698762, DOID:9119, DOID:162, PMID 21262971, PMID 22438257, PMID 29880609, PMID 27666490, PMID 26308771
   NOX4 expression is upregulated in a FLT3 ITD- and STAT5-dependent manner relative to levels in wild type cells. NOX4 expression increases production of reactive oxygen species, resulting in the inhibition of the catalytic site of the FLT3 negative regulator PTPRJ (also known as DEP1). As a consequence, FLT3 ITD mutants show enhance signaling, proliferation and colony forming ability (Arora et al, 2011; Godfrey et al, 2012; Kesinsky et al, 2015; Jayavelu et al, 2016; reviewed in Jayavelu et al, 2016).
7. FLT3 fusions phosphorylate GAB2: p-Y FLT3 fusions:GRB2:GAB2 [cytosol] [cytosol] + 2 ATP [cytosol] [cytosol] => 2 ADP [cytosol] [cytosol] + p-Y FLT3 fusions:GRB2:p-Y GAB2 [cytosol] [cytosol]
   catalyst: p-Y FLT3 fusions:GRB2:GAB2 [cytosol] [cytosol]
   Reactome R-HSA-9703438, GO:0004713, EC 2.7.10.2, DOID:162, PMID 23168613
   GAB2 is presumed to be phosphorylated downstream of active FLT3 fusion proteins, but this has not been directly demonstrated. ETV6-FLT3 is unable to transform primary myeloid cells from the bone marrow of Gab2-/- mice, implicating signaling through this pathway (Chonabayashi et al, 2013).
8. Ligand-independent dimerization of FLT3 fusion proteins: 2 FLT3 fusion proteins [cytosol] [cytosol] => FLT3 fusion dimers [cytosol] [cytosol]
   Reactome R-HSA-9703433, DOID:162, PMID 28028030, PMID 31066629, PMID 17268528, PMID 16761019, PMID 21705501, PMID 24854988
   In addition to internal tandem duplications and activating point mutations, the FLT3 locus is also subject at low frequency to translocations (reviewed in Reiter and Gotlib, 2017; Kazi and Roonstrand, 2019). These translocations generally bring together an N-terminal partner gene encoding a dimerization domain with the intracellular portion of FLT3 containing the kinase domain and result in a protein that undergoes constitutive, ligand-independent dimerization. To date, 6 fusion partner genes have been identified: ETV6 (the most frequent), GOLGB1, SPTBN1, ZMYM2, TRIP11 and MYO18A, although not all have been functionally characterized. Where examined, the fusion proteins promote downstream signaling through the PI3K/AKT, MAP kinase and STAT5 signaling pathways and support IL-3-independent t
9. FLT3 fusions:GRB2 bind GAB2: GAB2 [cytosol] [cytosol] + p-Y FLT3 fusion dimers:GRB2 [cytosol] [cytosol] => p-Y FLT3 fusions:GRB2:GAB2 [cytosol] [cytosol]
   Reactome R-HSA-9703440, DOID:162, PMID 23168613
   The transforming ability of ETV6-FLT3 fusion proteins is reduced in a GAB2 null background, implicating signaling through this GRB2-interactor as critical for the oncogenic program driven by the fusions (Chonabayashi et al, 2013).
10. STAT5-dependent PIM1 gene expression downstream of FLT3 ITD and fusion mutants: PIM1 gene [nucleoplasm] [nucleoplasm] => PIM1 [nucleoplasm] [nucleoplasm]
   stimulator: p-STAT5 [nucleoplasm] [nucleoplasm]
   Reactome R-HSA-9703436, DOID:162, PMID 31359998, PMID 30370255, PMID 15498859, PMID 19345670, PMID 10469654, PMID 29507660
   PIM1 is a serine threonine kinase with roles in cellular proliferation, survival and escape from apoptosis. Its expression is upregulated in a number of hematological cancers (reviewed in Arrouchi et al, 2019; Zhang et al, 2018). PIM1 expression is upregulated in BaF3 cells expressing constitutively activated STAT5, and STAT5-mediated upregulation of PIM1 has been shown downstream of FLT ITD and ETV6-FLT3 fusion mutants (Nosaka et al, 1999; Kim et al, 2005; Vu et al, 2009; Okada et al, 2018).
11. SOS1-mediated nucleotide exchange of RAS downstream of FLT3 fusion mutants: GTP [cytosol] [cytosol] + p21 RAS:GDP [plasma membrane] [plasma membrane] => p21 RAS:GTP [plasma membrane] [plasma membrane] + GDP [cytosol] [cytosol]
   catalyst: p-Y FLT3 fusions:GRB2:SOS1 [cytosol] [cytosol]
   Reactome R-HSA-9703441, GO:0005085, DOID:162, PMID 17764812, PMID 27795560, PMID 19345670, PMID 23168613, PMID 31066629
   SOS1-mediated nucleotide exchange on RAS is presumed to occur downstream of activated FLT3 fusion mutants, leading to increased phosphorylation of MAPK/ERK proteins (Grand et al, 2007; Vu et al, 2009; Troadec et al, 2017; Chonabayashi et al, 2013; reviewed in Kazi and Roonstrand et al, 2019).
12. p-STAT5 binds the NOX4 promoter: NOX4 gene [nucleoplasm] [nucleoplasm] + p-STAT5 [nucleoplasm] [nucleoplasm] => NOX4 gene:p-STAT5 [nucleoplasm] [nucleoplasm]
   Reactome R-HSA-9698754, DOID:162, PMID 26308771, PMID 22438257, PMID 29880609, PMID 27666490
   Tyrosine phosphorylated STAT5 binds to target interferon gamma activated sequence (GAS) elements in the promoters of the NOX4 gene in response to signaling by FLT3 ITD mutants. NOX4 expression increases the production of reactive oxygen species, causing the oxidative inactivation of the protein phosphatase PTPRJ (also known as DEP1). As a result, FTL3 ITD mutants exhibit increased signaling, proliferation and transformation relative to WT FLT3 cells (Jayavelu et al 2016a; Godfrey et al, 2012; Kresinsky et al, 2015; reviewed in Jayavelu et al, 2016b).
13. p-STAT5 translocates to nucleus downstream of mutant FLT3: p-STAT5A, p-STAT5B [cytosol] [cytosol] => p-STAT5 [nucleoplasm] [nucleoplasm]
   Reactome R-HSA-9698033, DOID:162, PMID 12468433, PMID 15003515, PMID 15498859, PMID 23103841, PMID 26716518, PMID 31066629
   Phosphorylated STAT5 translocates to the nucleus where it promotes transcription of a number of FLT3-dependent promoters (Mizuki et al, 2003; Takahashi et al, 2004; Kim et al, 2005; Nabinger et al, 2013; reviewed in Kazi and Ronnstrand, 2019; Rani and Murphy, 2015). STAT5-dependent transcriptional regulation of downstream targets contributes to hyperproliferation and oncogenesis in a number of cancers (reviewed in Rani and Murphy, 2015).
14. FLT3 ITD- and NOX4-dependent H2O2 production: O2 [cytosol] [cytosol] + H+ [cytosol] [cytosol] + NADPH [cytosol] [cytosol] => H2O2 [cytosol] [cytosol] + NADP+ [cytosol] [cytosol]
   catalyst: NOX4 [plasma membrane] [plasma membrane]
   Reactome R-HSA-9698758, GO:0016174, EC 1.6.3.1, DOID:9119, DOID:162, PMID 26308771, PMID 18192505, PMID 21072051, PMID 22438257, PMID 29880609, PMID 27666490
   NOX4 catalyzes the synthesis of H2O2 downstream of FLT3 ITD mutants in a STAT5-dependent manner, increasing the levels of reactive oxygen species (ROS) (Jayvavelu et al, 2016a; Sallmyer et al, 2008; Reddy et al, 2011). High ROS levels cause oxidative inactivation of the protein tyrosine phosphatase PTPRJ, also known as DEP1, a negative regulator of FLT3 signaling. In consequence, FLT3 ITD-expressing cells have higher signaling activity than the wild type, as well as increased proliferation (Arora et al, 2011; Godfrey et al, 2012; Kresinsky et al, 2015; Jayavelu et al, 2016a; reviewed in Jayavelu et al, 2016b).
15. FLT3 fusions recruit PIK3R1 through phosphorylated GAB2: PIK3R1 [cytosol] [cytosol] + p-Y FLT3 fusions:GRB2:p-Y GAB2 [cytosol] [cytosol] => p-Y FLT fusions:GRB2:p-Y GAB2:PI3KR1 [cytosol] [cytosol]
   Reactome R-HSA-9703439, DOID:162, PMID 17764812, PMID 19345670, PMID 27795560, PMID 23168613, PMID 31066629, PMID 9918857
   FLT3 fusions signal through the PI3K/AKT pathway as assessed by increased phosphorylation of AKT downstream of activated fusions (Grand et al, 2007; Vu et al, 2009; Troadec et al, 20017; Chonabayashi et al, 2013; reviewed in Kazi and Roonstrand, 2019). Recruitment and activation of PI3K is likely mediated by GRB2-GAB2 as is the case for the wild-type receptor, although this has not been directly demonstrated (Zhang et al, 1999; Zhang et al, 2000; Masson et al, 2009).
16. FLT3 fusions activate STAT5: STAT5 [cytosol] [cytosol] + p-Y FLT3 fusion dimers [cytosol] [cytosol] => p-Y FLT3 fusions:p-STAT5 [cytosol] [cytosol]
   Reactome R-HSA-9703435, DOID:162, PMID 19345670, PMID 17764812, PMID 23168613, PMID 31066629
   Active FLT3 fusions promote signaling through the STAT5 pathway as assessed by Western blotting against phosphorylated STAT5 (Grand et al, 2007; Vu et al, 2009; Chonabayashi et al, 2013; reviewed in Kazi and Roonstrand, 2019). In studies with the ETV6-FLT3 fusion EF1, STAT5 activation was shown to depend on tyrosine residues in the juxtamembrane domain and tyrosine kinase domain 1 region of FLT3 (Vu et al, 2009).
17. p-STAT5 binds the CDKN1A gene: p-STAT5 [nucleoplasm] [nucleoplasm] + CDKN1A gene [nucleoplasm] [nucleoplasm] => p-STAT5:CDKN1A gene [nucleoplasm] [nucleoplasm]
   Reactome R-HSA-9698041, DOID:162, PMID 15003515
   p-STAT5 binds to its cognate sites in the promoter of the CDKN1A gene in a FLT3-ITD-dependent manner as assessed by reporter assay and electrophoretic mobility shift assay (EMSA) (Takahashi et al, 2004).
18. Phosphorylated FLT3 fusions bind GRB2: GRB2-1 [cytosol] [cytosol] + p-Y FLT3 fusion dimers [cytosol] [cytosol] => p-Y FLT3 fusion dimers:GRB2 [cytosol] [cytosol]
   Reactome R-HSA-9703442, DOID:162, PMID 23168613
   FLT3 fusion proteins may signal through the PI3K/AKT and MAP kinase signaling pathway by first recruiting GRB2 to the phosphorylated receptor. This has been directly demonstrated for one of the ETV6-FLT3 fusions, where GRB2 binding was shown to depend on tyrosine residues corresponding to Y314 and Y354 of the ETV6 portion and Y768, Y955 and Y969 of the FLT3 portion. Mutation of these residues to phenylalanies abrogates GRB2 binding and interferes with downstream signaling and the ability of the fusion protein to transform BaF3 cells to IL-3-independent growth (Chonabayashi et al, 2013).